Graphic illustrating the roles of 8 genes implicated in the present study in lithium-sensitive signaling pathways
A genome-wide association study implicates diacylglycerol kinase eta (DGKH) and several other genes in the etiology of bipolar disorder. AE Baum, et al. Mol Psychiatry. ;13(2):197-207. PMC2527618, F4

Graphic illustrating the roles of 8 genes implicated in the present study in lithium-sensitive signaling pathways. Green lines denote enzymatic transformations or cofactor activations, red lines confirmed inhibitory actions, blue lines protein interactions of unknown nature from Lim et al (54) or hypothetical interactions. All colored genes contain at least one replicated SNP based on individual genotyping (teal) or pooled (yellow) data. G-protein coupled receptors (such as GPC51) activate the phosphatidyl inositol signaling pathway via G-protein (G) activation of phospholipase C (PLC, such as PLCG2). PLC cleaves PIP2 into IP3 and diacylglycerol (DAG). DAG is metabolized by DAG kinases (such as DGKH). DAG is a necessary cofactor for activation of most protein kinase C (PKC) isoforms. PKC cross-talks via disheveled (Dvl) with the Wnt/B-catenin signaling pathway. Dvl is activated by Wnt receptors (such as FZD2) and directly inhibited by nucleoredoxin (NXN) by binding the PDZ domain. A2BP1 also binds Dvl. Dvl inhibits glycogen synthase kinase-3 beta (GSK3B), which itself inhibits β-catenin. β-catenin is activitated by whirlin (DFNB31) via the Usher protein complex. Since it also contains PDZ domains, DFNB31 may also bind nucleoredoxin and Dvl. In the nucleus, β-catenin modulates the activity of TCF/LEF transcription factors (such as TCF7L1), which ultimately effects the expression of a large number of target genes. Lithium (Li+) lowers intracellular myo-inositol levels, reducing production of PIP2, and increases β–catenin signaling through inhibition of GSK3B.

Possible Homo sapiens genes, matched automatically to the figure's text: NXN, DGKH, GSK3B, CTNNB1, TCF7L1
